Organism: Mycobacterium tuberculosis H37Rv
Source: Abasy Atlas

Activated targets (1):
- phoP, two component system response transcriptional positive regulator PhoP: weak evidence

Targets with no stated sign (57):
- Rv2929, hypothetical protein: weak evidence
- Rv3779, transmembrane protein: weak evidence
- Rv3778c, aminotransferase: weak evidence
- Rv3863, alanine-rich protein: weak evidence
- lppW, alanine-rich lipoprotein LppW: weak evidence
- cdh, CDP-diacylglycerol pyrophosphatase: weak evidence
- narK1, nitrate/nitrite transporter: weak evidence
- apt, adenine phosphoribosyltransferase: weak evidence
- lppP, lipoprotein LppP: weak evidence
- nirB, nitrite reductase large subunit NirB: weak evidence
- Rv3707c, hypothetical protein: weak evidence
- Rv3686c, hypothetical protein: weak evidence
- gca, GDP-mannose 4,6-dehydratase: weak evidence
- mazE3, antitoxin MazE3: weak evidence
- sigB, RNA polymerase sigma factor SigB: weak evidence
- mihF, integration host factor MihF: weak evidence
- PPE43, PPE family protein PPE43: weak evidence
- Rv2331A, hypothetical protein: weak evidence
- Rv2779c, Lrp/AsnC family transcriptional regulator: weak evidence
- yrbE4A, integral membrane protein: weak evidence
- mce3R, transcriptional repressor Mce3R: weak evidence
- pks2, phthioceranic/hydroxyphthioceranic acid synthase: weak evidence
- pks3, polyketide beta-ketoacyl synthase: weak evidence
- PE27, PE family protein PE27: weak evidence
- Rv1116, hypothetical protein: weak evidence
- mtb12, low molecular weight antigen MTB12: weak evidence
- Rv3850, hypothetical protein: weak evidence
- Rv1179c, hypothetical protein: weak evidence
- Rv2307B, glycine-rich protein: weak evidence
- ald, L-alanine dehydrogenase: weak evidence
- Rv2288, hypothetical protein: weak evidence
- Rv3488, hypothetical protein: weak evidence
- fadD9, fatty-acid--CoA ligase FadD9: weak evidence
- Rv0756c, hypothetical protein: weak evidence
- sir, sulfite reductase: weak evidence
- lppL, lipoprotein LppL: weak evidence
- Rv3768, hypothetical protein: weak evidence
- Rv2137c, hypothetical protein: weak evidence
- whiB1, transcriptional regulator WhiB1: weak evidence
- rplS, 50S ribosomal protein L19: weak evidence
- Rv2331, hypothetical protein: weak evidence
- pks16, polyketide synthase: weak evidence
- metK, S-adenosylmethionine synthetase: weak evidence
- Rv3312A, pilin: weak evidence
- espR, ESX-1 transcriptional regulator EspR: weak evidence
- wag31, cell wall synthesis protein Wag31: weak evidence
- uppP, undecaprenyl-diphosphatase: weak evidence
- PE8, PE family protein PE8: weak evidence
- metH, methionine synthase: weak evidence
- mazF3, mRNA interferase MazF3: weak evidence
- Rv3767c, S-adenosylmethionine-dependent methyltransferase: weak evidence
- chp2, hypothetical protein: weak evidence
- Rv1104: weak evidence
- PE31, PE family protein PE31: weak evidence
- fbpA, diacylglycerol acyltransferase/mycolyltransferase Ag85A: weak evidence
- Rv1517, hypothetical protein: weak evidence
- Rv2633c, hypothetical protein: weak evidence

Regulon: whiB4 regulon
Regulator gene: transcriptional regulator WhiB4
